EC 3.4.21.27: coagulation factor XIa (BRENDA) (part 4 of 7)
Reaction: Selective cleavage of Arg-/-Ala and Arg-/-Val bonds in factor IX to form factor IXa

Ki (continued):
- 0.000071 mM for methyl [(5S)-5-([(2E)-3-[5-chloro-2-(1H-tetrazol-1-yl)phenyl]prop-2-enoyl]amino)-5,6,11,12,13,14-hexahydro-3H-1,4-(azeno)-7,10-etheno-3-benzazacyclohexadecin-16-yl]carbamate (at 25°C, pH not specified in the publication); Homo sapiens [Wang 2017]
- 0.0000714 mM for 4-aminobenzamidine (mutant enzyme K192R, in 50 mM Tris-HCl, 150 mM NaCl, 5 mM CaCl2, 0.5% (w/v) bovine serum albumin, pH 7.3, at 37°C); Homo sapiens [Su 2011]
- 0.0000739 mM for 4-aminobenzamidine (mutant enzyme I151A, in 50 mM Tris-HCl, 150 mM NaCl, 5 mM CaCl2, 0.5% (w/v) bovine serum albumin, pH 7.3, at 37°C); Homo sapiens [Su 2011]
- 0.000075 mM for 1-[(1S)-1-[4-(3-amino-1H-indazol-6-yl)-5-chloro-1H-imidazol-2-yl]-2-phenylethyl]-3-(5-chloro-2-methoxybenzyl)urea (at 25°C, pH not specified in the publication); Homo sapiens [Pinto 2015]
- 0.000079 mM for 4-aminobenzamidine (mutant enzyme K192Q, in 50 mM Tris-HCl, 150 mM NaCl, 5 mM CaCl2, 0.5% (w/v) bovine serum albumin, pH 7.3, at 37°C); Homo sapiens [Su 2011]
- 0.000092 mM for methyl [(10S)-13-chloro-10-([(2E)-3-[5-chloro-2-(1H-tetrazol-1-yl)phenyl]prop-2-enoyl]amino)-3-oxo-1,2,3,9,10,12-hexahydro-14,11-(azeno)-8,4-(metheno)-2,12-benzodiazacyclohexadecin-17-yl]carbamate (at 25°C, pH not specified in the publication); Homo sapiens [Wang 2017]
- 0.000113 mM for trans-4-(aminomethyl)-N-[1-(6-hydroxy-4-phenylpyridin-2-yl)-2-phenylethyl]cyclohexanecarboxamide (pH and temperature not specified in the publication); Homo sapiens [Corte 2015]
- 0.00012 mM for trans-4-(aminomethyl)-N-((S)-2-phenyl-1-(4-phenyl-1H-imidazol-2-yl)ethyl)cyclohexanecarboxamide (at pH 7.4 and 37°C); Homo sapiens [Hangeland 2014]
- 0.00012 mM for trans-4-(aminomethyl)-N-[2-phenyl-1-(4-phenyl-1H-imidazol-2-yl)ethyl]cyclohexanecarboxamide (pH and temperature not specified in the publication); Homo sapiens [Corte 2015]
- 0.000125 mM for 3-amino-N-[(1S)-1-[4-(3-amino-1H-indazol-6-yl)-5-chloro-1H-imidazol-2-yl]-2-phenylethyl]-1,2-benzoxazole-6-carboxamide (at 25°C, pH not specified in the publication); Homo sapiens [Pinto 2015]
- 0.00015 mM for 2-(4-(2-((S)-1-(trans-4-(aminomethyl)cyclohexanecarboxamido)-2-phenylethyl)-1H-imidazol-4-yl)phenyl)acetic acid (at pH 7.4 and 37°C); Homo sapiens [Hangeland 2014]
- 0.0001529 mM for 4-aminobenzamidine (mutant enzyme K192A, in 50 mM Tris-HCl, 150 mM NaCl, 5 mM CaCl2, 0.5% (w/v) bovine serum albumin, pH 7.3, at 37°C); Homo sapiens [Su 2011]
- 0.0002 mM for N-[(1S)-1-[4-(3-amino-1H-indazol-6-yl)-5-chloro-1H-imidazol-2-yl]-2-phenylethyl]-2-fluoro-4-methylbenzamide (at 25°C, pH not specified in the publication); Homo sapiens [Pinto 2015]
- 0.000206 mM for trans-4-(aminomethyl)-N-[1-(6-chloro-4-phenylpyridin-2-yl)-2-phenylethyl]cyclohexanecarboxamide (pH and temperature not specified in the publication); Homo sapiens [Corte 2015]
- 0.000227 mM for trans-4-(aminomethyl)-N-[1-(6-amino-4-phenylpyridin-2-yl)-2-phenylethyl]cyclohexanecarboxamide (pH and temperature not specified in the publication); Homo sapiens [Corte 2015]
- 0.00023 mM for trans-4-(aminomethyl)-N-((S)-1-(4-(4-cyanophenyl)-1H-imidazol-2-yl)-2-phenylethyl)cyclohexanecarboxamide (at pH 7.4 and 37°C); Homo sapiens [Hangeland 2014]
- 0.00024 mM for 1-[(1S)-1-[4-(3-amino-1H-indazol-6-yl)-5-chloro-1H-imidazol-2-yl]-2-phenylethyl]-3-[5-chloro-2-(trifluoromethyl)benzyl]urea (at 25°C, pH not specified in the publication); Homo sapiens [Pinto 2015]
- 0.000275 mM for 2-(3-(2-((S)-1-(trans-4-(aminomethyl)cyclohexanecarboxamido)-2-phenylethyl)-1H-imidazol-4-yl)phenyl)acetic acid (at pH 7.4 and 37°C); Homo sapiens [Hangeland 2014]
- 0.00028 mM for N-[(1S)-1-[4-(3-amino-1H-indazol-6-yl)-5-chloro-1H-imidazol-2-yl]-2-phenylethyl]-2-fluoro-4-methoxybenzamide (at 25°C, pH not specified in the publication); Homo sapiens [Pinto 2015]
- 0.00031 mM for N-[(1S)-1-[4-(3-amino-1H-indazol-6-yl)-5-chloro-1H-imidazol-2-yl]-2-phenylethyl]benzene-1,4-dicarboxamide (at 25°C, pH not specified in the publication); Homo sapiens [Pinto 2015]
- 0.00032 mM for trans-4-(aminomethyl)-N-[1-(5-fluoro-4-phenylpyridin-2-yl)-2-phenylethyl]cyclohexanecarboxamide (pH and temperature not specified in the publication); Homo sapiens [Corte 2015]
- 0.00033 mM for trans-4-(aminomethyl)-N-[2-phenyl-1-(5-phenylpyridin-3-yl)ethyl]cyclohexanecarboxamide (pH and temperature not specified in the publication); Homo sapiens [Corte 2015]
- 0.000331 mM for trans-4-(aminomethyl)-N-[2-phenyl-1-(6-phenylpyrimidin-4-yl)ethyl]cyclohexanecarboxamide (pH and temperature not specified in the publication); Homo sapiens [Corte 2015]
- 0.00035 mM for 4-(2-((S)-1-(trans-4-(aminomethyl)cyclohexanecarboxamido)-2-phenylethyl)-1H-imidazol-4-yl)-N-methylbenzamide (at pH 7.4 and 37°C); Homo sapiens [Hangeland 2014]
- 0.000377 mM for trans-4-(aminomethyl)-N-[2-phenyl-1-(4-phenylpyridin-2-yl)ethyl]cyclohexanecarboxamide (pH and temperature not specified in the publication); Homo sapiens [Corte 2015]
- 0.00039 mM for N-[(1S)-1-[4-(3-amino-1H-indazol-6-yl)-5-chloro-1H-imidazol-2-yl]-2-phenylethyl]-4-methylbenzamide (at 25°C, pH not specified in the publication); Homo sapiens [Pinto 2015]
- 0.0004 mM for trans-N-((S)-1-(4-(4-(2-amino-2-oxoethyl)phenyl)-1H-imidazol-2-yl)-2-phenylethyl)-4-(aminomethyl)cyclohexanecarboxamide (at pH 7.4 and 37°C); Homo sapiens [Hangeland 2014]
- 0.000433 mM for trans-4-(aminomethyl)-N-[2-phenyl-1-(2-phenylpyridin-4-yl)ethyl]cyclohexanecarboxamide (pH and temperature not specified in the publication); Homo sapiens [Corte 2015]
- 0.00045 mM for N-[(1S)-1-[4-(3-amino-1H-indazol-6-yl)-5-chloro-1H-imidazol-2-yl]-2-phenylethyl]-N2-[5-chloro-2-(1H-pyrazol-1-yl)phenyl]glycinamide (at 25°C, pH not specified in the publication); Homo sapiens [Pinto 2015]
- 0.000479 mM for trans-4-(aminomethyl)-N-[1-(1-methyl-6-oxo-4-phenyl-1,6-dihydropyridin-2-yl)-2-phenylethyl]cyclohexanecarboxamide (pH and temperature not specified in the publication); Homo sapiens [Corte 2015]
- 0.000495 mM for ethyl 2-(4-(2-((S)-1-(trans-4-(aminomethyl)cyclohexanecarboxamido)-2-phenylethyl)-1H-imidazol-4-yl)phenyl)-acetate (at pH 7.4 and 37°C); Homo sapiens [Hangeland 2014]
- 0.0005 mM for methyl [(10S)-10-([(2E)-3-[5-chloro-2-(1H-tetrazol-1-yl)phenyl]prop-2-enoyl]amino)-3-oxo-1,2,3,9,10,12-hexahydro-14,11-(azeno)-8,4-(metheno)-2,12-benzodiazacyclohexadecin-17-yl]carbamate (at 25°C, pH not specified in the publication); Homo sapiens [Wang 2017]
- 0.00053 mM for N-[(1S)-1-[4-(3-amino-1H-indazol-6-yl)-5-chloro-1H-imidazol-2-yl]-2-phenylethyl]-5-chloro-2-fluorobenzamide (at 25°C, pH not specified in the publication); Homo sapiens [Pinto 2015]
- 0.000545 mM for trans-N-((S)-1-(4-(3-(2-amino-2-oxoethyl)phenyl)-1H-imidazol-2-yl)-2-phenylethyl)-4-(aminomethyl)cyclohexanecarboxamide (at pH 7.4 and 37°C); Homo sapiens [Hangeland 2014]
- 0.00059 mM for 4-(2-(S-1-(trans-4-(aminomethyl)cyclohexanecarboxamido)-2-phenylethyl)-1H-imidazol-4-yl)benzoic acid (at pH 7.4 and 37°C); Homo sapiens [Hangeland 2014]
- 0.000627 mM for basic pancreatic trypsin inhibitor (in 50 mM Tris, 150 mM NaCl, 5 mM CaCl2, 0.1% (w/v) bovine serum albumin, pH 7.5, at 37°C); Homo sapiens [Navaneetham 2010]
- 0.00063 mM for ethyl 2-(3-(2-((S)-1-(trans-4-(aminomethyl)cyclohexanecarboxamido)-2-phenylethyl)-1H-imidazol-4-yl)phenyl)-acetate (at pH 7.4 and 37°C); Homo sapiens [Hangeland 2014]
- 0.0008 mM for methyl 4-(2-((S)-1-(trans-4-(aminomethyl)-cyclohexanecarboxamido)-2-phenylethyl)-1H-imidazol-4-yl)-benzoate (at pH 7.4 and 37°C); Homo sapiens [Hangeland 2014]
- 0.00086 mM for trans-4-(aminomethyl)-N-[1-[6-(methylamino)-4-phenylpyridin-2-yl]-2-phenylethyl]cyclohexanecarboxamide (pH and temperature not specified in the publication); Homo sapiens [Corte 2015]
- 0.000936 mM for trans-4-(aminomethyl)-N-[1-(biphenyl-3-yl)-2-phenylethyl]cyclohexanecarboxamide (pH and temperature not specified in the publication); Homo sapiens [Corte 2015]
- 0.000949 mM for trans-4-(aminomethyl)-N-[1-(6-methoxy-4-phenylpyridin-2-yl)-2-phenylethyl]cyclohexanecarboxamide (pH and temperature not specified in the publication); Homo sapiens [Corte 2015]
- 0.00098 mM for trans-4-(aminomethyl)-N-((S)-2-phenyl-1-(3-phenyl-1H-1,2,4-triazol-5-yl)ethyl)cyclohexanecarboxamide (at pH 7.4 and 37°C); Homo sapiens [Hangeland 2014]
- 0.001063 mM for trans-4-(aminomethyl)-N-[1-(1-oxido-5-phenylpyridin-3-yl)-2-phenylethyl]cyclohexanecarboxamide (pH and temperature not specified in the publication); Homo sapiens [Corte 2015]
- 0.0011 mM for 3-(2-((S)-1-(trans-4-(aminomethyl)cyclohexanecarboxamido)-2-phenylethyl)-1H-imidazol-4-yl)benzamide (at pH 7.4 and 37°C); Homo sapiens [Hangeland 2014]
- 0.00112 mM for trans-4-(aminomethyl)-N-((S)-1-(4-(3-cyanophenyl)-1H-imidazol-2-yl)-2-phenylethyl)cyclohexanecarboxamide (at pH 7.4 and 37°C); Homo sapiens [Hangeland 2014]
- 0.00134 mM for trans-4-(aminomethyl)-N-((S)-2-phenyl-1-(4-(4-sulfamoylphenyl)-1H-imidazol-2-yl)ethyl)cyclohexanecarboxamide (at pH 7.4 and 37°C); Homo sapiens [Hangeland 2014]
- 0.00144 mM for trans-4-(aminomethyl)-N-((S)-2-phenyl-1-(5-phenyloxazol-2-yl)ethyl)cyclohexanecarboxamide (at pH 7.4 and 37°C); Homo sapiens [Hangeland 2014]
- 0.00164 mM for trans-4-(aminomethyl)-N-((S)-2-phenyl-1-(2-phenyl-1H-imidazol-4-yl)ethyl)cyclohexanecarboxamide (at pH 7.4 and 37°C); Homo sapiens [Hangeland 2014]
- 0.00169 mM for trans-4-(aminomethyl)-N-[1-(1-oxido-4-phenylpyridin-2-yl)-2-phenylethyl]cyclohexanecarboxamide (pH and temperature not specified in the publication); Homo sapiens [Corte 2015]
- 0.00253 mM for trans-4-(aminomethyl)-N-[1-(1-oxido-2-phenylpyridin-4-yl)-2-phenylethyl]cyclohexanecarboxamide (pH and temperature not specified in the publication); Homo sapiens [Corte 2015]
- 0.00286 mM for 4-(2-((S)-1-(trans-4-(aminomethyl)cyclohexanecarboxamido)-2-phenylethyl)-1H-imidazol-4-yl)-N,N-dimethylbenzamide (at pH 7.4 and 37°C); Homo sapiens [Hangeland 2014]
- 0.0029 mM for trans-N-[(1S)-1-[4-(3-amino-1H-indazol-6-yl)-5-chloro-1H-imidazol-2-yl]-2-phenylethyl]cyclohexane-1,4-dicarboxamide (at 25°C, pH not specified in the publication); Homo sapiens [Pinto 2015]
- 0.003074 mM for trans-4-(aminomethyl)-N-((S)-1-(5-oxo-1-phenyl-4,5-dihydro-1H-1,2,4-triazol-3-yl)-2-phenylethyl)cyclohexanecarboxamide (at pH 7.4 and 37°C); Homo sapiens [Hangeland 2014]
- 0.0064 mM for methyl [(9S)-9-([(2E)-3-[5-chloro-2-(1H-tetrazol-1-yl)phenyl]prop-2-enoyl]amino)-3-oxo-1,2,3,8,9,11-hexahydro-13,10-(azeno)-4,7-etheno-2,11-benzodiazacyclopentadecin-16-yl]carbamate (at 25°C, pH not specified in the publication); Homo sapiens [Wang 2017]
- 0.00694 mM for trans-4-(aminomethyl)-N-((S)-2-phenyl-1-(3-phenyl-1H-pyrazol-5-yl)ethyl)cyclohexanecarboxamide (at pH 7.4 and 37°C); Homo sapiens [Hangeland 2014]
- 0.0081 mM for methyl [(9S)-12-chloro-9-([(2E)-3-[5-chloro-2-(1H-tetrazol-1-yl)phenyl]prop-2-enoyl]amino)-3-oxo-1,2,3,8,9,11-hexahydro-13,10-(azeno)-4,7-etheno-2,11-benzodiazacyclopentadecin-16-yl]carbamate (at 25°C, pH not specified in the publication); Homo sapiens [Wang 2017]
- 0.01142 mM for trans-4-(aminomethyl)-N-[2-phenyl-1-(4-phenylpyrimidin-2-yl)ethyl]cyclohexanecarboxamide (pH and temperature not specified in the publication); Homo sapiens [Corte 2015]
- 0.03021 mM for trans-4-(aminomethyl)-N-[2-phenyl-1-(6-phenylpyridin-2-yl)ethyl]cyclohexanecarboxamide (pH and temperature not specified in the publication); Homo sapiens [Corte 2015]
- 0.52 mM for Aprotinin (L-pyroglutamyl-L-prolyl-L-arginyl-p-nitroanilide substrate, free FXIa); Homo sapiens [Pedicord 2004]
- 0.96 mM for Aprotinin (FIX substrate, free FXIa); Homo sapiens [Pedicord 2004]
- 1.43 mM for leupeptin (L-pyroglutamyl-L-prolyl-L-arginyl-p-nitroanilide substrate, free FXIa); Homo sapiens [Pedicord 2004]
- 10.42 mM for Aprotinin (FIX substrate, FXIa-FIX complex); Homo sapiens [Pedicord 2004]
- 19.12 mM for leupeptin (FIX substrate, FXIa-FIX complex); Homo sapiens [Pedicord 2004]
- 2.91 mM for leupeptin (FIX substrate, free FXIa); Homo sapiens [Pedicord 2004]
- 209 mM for leupeptin (L-pyroglutamyl-L-prolyl-L-arginyl-p-nitroanilide substrate, FXIa-FIX complex); Homo sapiens [Pedicord 2004]

IC50:
- 0.0000028 mM for BMS-262084 (at pH 7.4 and 37°C); Homo sapiens [Hangeland 2014]
- 0.000006 mM for Na-[[(1R)-1-(4-bromophenyl)ethyl]carbamoyl]-N2-[(1S)-1-[[(1S)-4-carbamimidamido-1-(1,3-thiazol-2-ylcarbonyl)butyl]carbamoyl]-2-methylpropyl]-L-tyrosinamide (pH 7.4, 37°C); Homo sapiens [Lin 2006]
- 0.000007 mM for 2-(N2-[[(1R)-1-(4-bromophenyl)ethyl]carbamoyl]-L-arginyl-L-valyl-L-arginyl)-1,3-thiazole (pH 7.4, 37°C); Homo sapiens [Lin 2006]
- 0.000008 mM for N2-[[(1R)-1-(4-bromophenyl)ethyl]carbamoyl]-N1-[(1S)-1-[[(1S)-4-carbamimidamido-1-(1,3-thiazol-2-ylcarbonyl)butyl]carbamoyl]-2-methylpropyl]-L-aspartamide (pH 7.4, 37°C); Homo sapiens [Lin 2006]
- 0.00001 mM for (3S)-3-(4-bromophenyl)-N-[(1S)-2-[[(1S)-1-[[(1S)-4-carbamimidamido-1-(1,3-thiazol-2-ylcarbonyl)butyl]carbamoyl]-2-methylpropyl]amino]-1-cyclohexyl-2-oxoethyl]butanamide (pH 7.4, 37°C); Homo sapiens [Lin 2006]
- 0.00001 mM for N2-[[1-(4-bromophenyl)ethyl]carbamoyl]-N-[(1S)-1-[[(1S)-4-carbamimidamido-1-(1,3-thiazol-2-ylcarbonyl)butyl]carbamoyl]-2-methylpropyl]-L-leucinamide (pH 7.4, 37°C); Homo sapiens [Lin 2006]
- 0.000028 mM for (3S)-N-[(1S)-2-[[(1S)-1-[[(1S)-4-carbamimidamido-1-(1,3-thiazol-2-ylcarbonyl)butyl]carbamoyl]-2-methylpropyl]amino]-2-oxo-1-(pyridin-3-ylmethyl)ethyl]-3-(4-fluorophenyl)butanamide (pH 7.4, 37°C); Homo sapiens [Lin 2006]
- 0.000029 mM for Nalpha-[[(1R)-1-(4-bromophenyl)ethyl]carbamoyl]-N-[(1S)-1-[[(1S)-4-carbamimidamido-1-(1,3-thiazol-2-ylcarbonyl)butyl]carbamoyl]-2-methylpropyl]-L-tryptophanamide (pH 7.4, 37°C); Homo sapiens [Lin 2006]
- 0.00003 mM for 2-(N2-[[(1R)-1-(4-bromophenyl)ethyl]carbamoyl]-N5-carbamoyl-L-ornithyl-L-valyl-L-arginyl)-1,3-thiazole (pH 7.4, 37°C); Homo sapiens [Lin 2006]
- 0.000045 mM for N-[(1S)-1-[[(1S)-4-carbamimidamido-1-(1,3-thiazol-2-ylcarbonyl)butyl]carbamoyl]-2-methylpropyl]-N2-[(2,4-dichlorobenzyl)carbamoyl]-L-leucinamide (pH 7.4, 37°C); Homo sapiens [Lin 2006]
- 0.000063 mM for N-[(1S)-1-[[(1S)-4-carbamimidamido-1-(1,3-thiazol-2-ylcarbonyl)butyl]carbamoyl]-2-methylpropyl]-N2-[(3,4-dichlorobenzyl)carbamoyl]-L-leucinamide (pH 7.4, 37°C); Homo sapiens [Lin 2006]
- 0.000076 mM for (S)-2-(3-(3,4-dichlorobenzyl)ureido)-N-((2S,3S)-1-((S)-5-guanidino-1-oxo-1-(thiazol-2-yl)pentan-2-ylamino)-3-methyl-1-oxopentan-2-yl)-4-methylpentanamide (pH 7.4, 37°C); Homo sapiens [Lin 2006]
- 0.000093 mM for N-[(1S)-1-[[(1S)-4-carbamimidamido-1-(1,3-thiazol-2-ylcarbonyl)butyl]carbamoyl]-2-methylpropyl]-Nalpha-([[(3,4-dichlorobenzyl)carbamoyl]amino]methyl)-L-phenylalaninamide (pH 7.4, 37°C); Homo sapiens [Lin 2006]
- 0.000114 mM for N-[(1S)-1-[[(1S)-4-carbamimidamido-1-(1,3-thiazol-2-ylcarbonyl)butyl]carbamoyl]-2-methylpropyl]-N2-[(4-chlorobenzyl)carbamoyl]-L-leucinamide (pH 7.4, 37°C); Homo sapiens [Lin 2006]
- 0.000132 mM for (3R)-3-(4-bromophenyl)-N-[(1S)-2-[[(1S)-1-[[(1S)-4-carbamimidamido-1-(1,3-thiazol-2-ylcarbonyl)butyl]carbamoyl]-2-methylpropyl]amino]-1-cyclohexyl-2-oxoethyl]butanamide (pH 7.4, 37°C); Homo sapiens [Lin 2006]
- 0.000136 mM for N2-(benzylcarbamoyl)-N-[(1S)-1-[[(1S)-4-carbamimidamido-1-(1,3-thiazol-2-ylcarbonyl)butyl]carbamoyl]-2-methylpropyl]-L-leucinamide (pH 7.4, 37°C); Homo sapiens [Lin 2006]
- 0.00016 mM for N-[(1S)-1-[[(1S)-4-carbamimidamido-1-(1,3-thiazol-2-ylcarbonyl)butyl]carbamoyl]-2-methylpropyl]-Nalpha-([[(4-fluorobenzyl)carbamoyl]amino]methyl)-L-phenylalaninamide (pH 7.4, 37°C); Homo sapiens [Lin 2006]
- 0.0002 mM for (S)-2-(3-(3,4-dichlorobenzyl)ureido)-N-((2S,3S)-1-((S)-5-guanidino-1-oxo-1-(thiazol-2-yl)pentan-2-ylamino)-3-methyl-1-oxopentan-2-yl)-4-methylpentanamide (pH 7.4, 37°C); Homo sapiens [Lin 2006]
- 0.000258 mM for ethyl N-[[(3S,6S,9S)-14-amino-3-benzyl-14-imino-6-(1-methylethyl)-4,7-dioxo-9-(1,3-thiazol-2-ylcarbonyl)-2,5,8,13-tetraazatetradec-1-yl]carbamoyl]phenylalaninate (pH 7.4, 37°C); Homo sapiens [Lin 2006]
- 0.00034 mM for N-[(1S)-2-[[(1S)-4-carbamimidamido-1-(1,3-thiazol-2-ylcarbonyl)butyl]amino]-1-cyclohexyl-2-oxoethyl]-N2-[(3,4-dichlorobenzyl)carbamoyl]-L-leucinamide (pH 7.4, 37°C); Homo sapiens [Lin 2006]
- 0.000356 mM for N2-[(benzyloxy)carbonyl]-N-[(1S)-1-[[(1S)-4-carbamimidamido-1-(1,3-thiazol-2-ylcarbonyl)butyl]carbamoyl]-2-methylpropyl]-L-leucinamide (pH 7.4, 37°C); Homo sapiens [Lin 2006]
- 0.000403 mM for ethyl N-[[(3S,6S,9S)-14-amino-3-benzyl-14-imino-6-(1-methylethyl)-4,7-dioxo-9-(1,3-thiazol-2-ylcarbonyl)-2,5,8,13-tetraazatetradec-1-yl]carbamoyl]leucinate (pH 7.4, 37°C); Homo sapiens [Lin 2006]
- 0.0005 mM for decasodium 1,2,3,4,6-pentakis-O-[4-hydroxy-3,5-bis(sulfonatooxy)benzoyl]-beta-D-threo-hexopyranose (at pH 7.4 and 37°C); Homo sapiens [Al-Horani 2015]
- 0.000533 mM for (3R)-N-[(1S)-2-[[(1S)-1-[[(1S)-4-carbamimidamido-1-(1,3-thiazol-2-ylcarbonyl)butyl]carbamoyl]-2-methylpropyl]amino]-2-oxo-1-(pyridin-3-ylmethyl)ethyl]-3-(4-fluorophenyl)butanamide (pH 7.4, 37°C); Homo sapiens [Lin 2006]
- 0.00071 mM for N-[(3,4-dichlorobenzyl)carbamoyl]-L-leucyl-N-[(1S)-4-carbamimidamido-1-(1,3-thiazol-2-ylcarbonyl)butyl]-L-phenylalaninamide (pH 7.4, 37°C); Homo sapiens [Lin 2006]
- 0.00092 mM for N-[(1S)-1-[[(1S)-4-carbamimidamido-1-(1,3-thiazol-2-ylcarbonyl)butyl]carbamoyl]propyl]-N2-[(3,4-dichlorobenzyl)carbamoyl]-L-leucinamide (pH 7.4, 37°C); Homo sapiens [Lin 2006]
- 0.0013 mM for clavatadine A; Homo sapiens [Buchanan 2008]
- 0.0014 mM for 2-carbamimidamido-1-[4-(4,4,5,5-tetramethyl-1,3,2-dioxaborolan-2-yl)phenyl]ethyl pyridine-3-carboxylate; Homo sapiens [Lazarova 2006]
- 0.0014 mM for decasodium 1,2,3,4,6-pentakis-O-[3,5-bis(sulfonatooxy)benzoyl]-beta-D-threo-hexopyranose (at pH 7.4 and 37°C); Homo sapiens [Al-Horani 2015]
- 0.00192 mM for N-[(1S)-1-[[(1S)-4-carbamimidamido-1-(1,3-thiazol-2-ylcarbonyl)butyl]carbamoyl]-2-methylpropyl]-Nalpha-[[(phenylcarbamoyl)amino]methyl]-L-phenylalaninamide (pH 7.4, 37°C); Homo sapiens [Lin 2006]
- 0.0022 mM for N-[(1S)-1-[[(1S)-4-carbamimidamido-1-(1,3-thiazol-2-ylcarbonyl)butyl]carbamoyl]-2-methylpropyl]-Nalpha-[[(furan-2-ylcarbonyl)amino]methyl]-L-phenylalaninamide (pH 7.4, 37°C); Homo sapiens [Lin 2006]
- 0.0023 mM for N-[(1S)-1-[[(1S)-4-carbamimidamido-1-(1,3-thiazol-2-ylcarbonyl)butyl]carbamoyl]-2-methylpropyl]-Nalpha-[[(furan-2-ylacetyl)amino]methyl]-L-phenylalaninamide (pH 7.4, 37°C); Homo sapiens [Lin 2006]
- 0.0026 mM for N-[(1S)-1-[[(1S)-4-carbamimidamido-1-(1,3-thiazol-2-ylcarbonyl)butyl]carbamoyl]-2-methylpropyl]-Nalpha-([[(3,4-dichlorophenyl)sulfonyl]amino]methyl)-L-phenylalaninamide (pH 7.4, 37°C); Homo sapiens [Lin 2006]
- 0.0059 mM for 1-[4-(4,4,5,5-tetramethyl-1,3,2-dioxaborolan-2-yl)phenyl]guanidine; Homo sapiens [Lazarova 2006]
- 0.0073 mM for 1-[2-[4-(4,4,5,5-tetramethyl-1,3,2-dioxaborolan-2-yl)phenyl]ethyl]guanidine; Homo sapiens [Lazarova 2006]
- 0.0092 mM for N-[(1S)-1-[[(1S)-4-carbamimidamido-1-(1,3-thiazol-2-ylcarbonyl)butyl]carbamoyl]-2,2-dimethylpropyl]-N2-[(3,4-dichlorobenzyl)carbamoyl]-L-leucinamide (pH 7.4, 37°C); Homo sapiens [Lin 2006]
- 0.022 mM for [4-(carbamimidamidomethyl)phenyl]boronic acid; Homo sapiens [Lazarova 2006]
- 0.0257 mM for 1-[4-(4,4,5,5-tetramethyl-1,3,2-dioxaborolan-2-yl)benzyl]guanidine; Homo sapiens [Lazarova 2006]
- 0.027 mM for clavatadine B; Homo sapiens [Buchanan 2008]
- 0.027 mM for N2-acetyl-N-[(1S)-1-[[(1S)-4-carbamimidamido-1-(1,3-thiazol-2-ylcarbonyl)butyl]carbamoyl]-2-methylpropyl]-L-leucinamide (pH 7.4, 37°C); Homo sapiens [Lin 2006]
- 0.0773 mM for benzamidine; Homo sapiens [Lazarova 2006]
- 0.1031 mM for N-[[5-chloro-2-(prop-2-en-1-yl)-1H-indol-3-yl]methyl]-N2-[(2R)-2-cyclohexyl-2-(pent-4-enoylamino)acetyl]-L-leucinamide (pH and temperature not specified in the publication); Homo sapiens [Hanessian 2010]
- 0.12 mM for boronic acid; Homo sapiens [Lazarova 2006]
- 0.1358 mM for (4S,7S,10S,12Z)-18-chloro-7-cyclohexyl-4-(2-methylpropyl)-10-phenyl-4,5,7,8,10,11,14,15-octahydro-1H-[1,4,7]triazacyclohexadecino[10,9-b]indole-3,6,9(2H)-trione (pH and temperature not specified in the publication); Homo sapiens [Hanessian 2010]
- 0.1459 mM for N-[[5-chloro-2-(prop-2-en-1-yl)-1H-indol-3-yl]methyl]-N2-[(2R)-2-cyclohexyl-2-[[(2S)-2-phenylpent-4-enoyl]amino]acetyl]-L-leucinamide (pH and temperature not specified in the publication); Homo sapiens [Hanessian 2010]
- 0.1759 mM for (4S,7S)-18-chloro-7-cyclohexyl-4-(2-methylpropyl)-1,2,4,5,7,8,10,11,12,13,14,15-dodecahydro[1,2,5,8]thiatriazacyclohexadecino[11,10-b]indole-3,6-dione 9,9-dioxide (pH and temperature not specified in the publication); Homo sapiens [Hanessian 2010]
- 0.7678 mM for (4S,7S,12Z)-18-chloro-7-cyclohexyl-4-(2-methylpropyl)-1,2,4,5,7,8,10,11,14,15-decahydro[1,2,5,8]thiatriazacyclohexadecino[11,10-b]indole-3,6-dione 9,9-dioxide (pH and temperature not specified in the publication); Homo sapiens [Hanessian 2010]

KM:
- kinetics of recombinant wild-type and mutant enzymes, overview; Homo sapiens [Schmidt 2008]
- 0.000103 mM for prochemerin chem163S (at pH 7.4 and 37°C); Homo sapiens [Ge 2018]
- 0.00012 mM for factor IX (FXIa/PKA4, 37°C); Homo sapiens [Gailani 2001]
- 0.00016 mM for factor IX (FXIa/PKA4-Gly326, 37°C); Homo sapiens [Gailani 2001]
- 0.0002 mM for factor IX (factor FXIa, 37°C); Homo sapiens [Gailani 2001]
- 0.00025 mM for factor IX (at 25°C, pH not specified in the publication); Homo sapiens [Lu 2015]
- 0.0003 mM for factor IX (wild type enzyme, in 50 mM Tris-HCl, 150 mM NaCl, 5 mM CaCl2, 0.5% (w/v) bovine serum albumin, pH 7.3, at 37°C); Homo sapiens [Su 2011]
- 0.00035 mM for factor IX mutant G317R (at 25°C, pH not specified in the publication); Homo sapiens [Lu 2015]
- 0.00038 mM for factor IX mutant G317E (at 25°C, pH not specified in the publication); Homo sapiens [Lu 2015]
- 0.09 mM for benzyloxycarbonyl-Gly-Pro-4-nitroanilide; Homo sapiens [Kalwant 1991]
- 0.09 mM for factor fIX (FXIa); Homo sapiens [Ogawa 2005]
- 0.151 mM for factor IX (at 22°C); Homo sapiens [Pedicord 2004]
- 0.205 mM for L-pyroGlu-L-Pro-L-Arg-4-nitroanilide (mutant enzyme K192R, in 50 mM Tris-HCl, 150 mM NaCl, 5 mM CaCl2, 0.5% (w/v) bovine serum albumin, pH 7.3, at 37°C); Homo sapiens [Su 2011]
- 0.26 mM for pyroGlu-Pro-Arg-4-nitroanilide (recombinant wild-type enzyme, pH 7.5, 37°C); Homo sapiens [Schmidt 2008]
- 0.268 mM for L-pyroGlu-L-Pro-L-Arg-4-nitroanilide (mutant enzyme R3704A, in 50 mM Tris-HCl, 150 mM NaCl, 5 mM CaCl2, 0.5% (w/v) bovine serum albumin, pH 7.3, at 37°C); Homo sapiens [Su 2011]
- 0.292 mM for L-pyroGlu-L-Pro-L-Arg-4-nitroanilide (mutant enzyme Y5901A, in 50 mM Tris-HCl, 150 mM NaCl, 5 mM CaCl2, 0.5% (w/v) bovine serum albumin, pH 7.3, at 37°C); Homo sapiens [Su 2011]
- 0.3 mM for factor IX 10-mer (at pH 7.4 and 37°C); Homo sapiens [Ge 2018]
- 0.315 mM for L-pyroGlu-L-Pro-L-Arg-4-nitroanilide (mutant enzyme K192E, in 50 mM Tris-HCl, 150 mM NaCl, 5 mM CaCl2, 0.5% (w/v) bovine serum albumin, pH 7.3, at 37°C); Homo sapiens [Su 2011]
- 0.336 mM for L-pyroGlu-L-Pro-L-Arg-4-nitroanilide (mutant enzyme Y5901V, in 50 mM Tris-HCl, 150 mM NaCl, 5 mM CaCl2, 0.5% (w/v) bovine serum albumin, pH 7.3, at 37°C); Homo sapiens [Su 2011]
- 0.339 mM for L-pyroGlu-L-Pro-L-Arg-4-nitroanilide (wild type enzyme, in 50 mM Tris-HCl, 150 mM NaCl, 5 mM CaCl2, 0.5% (w/v) bovine serum albumin, pH 7.3, at 37°C); Homo sapiens [Su 2011]
- 0.34 mM for D-Ile-Pro-Arg-4-nitroanilide (recombinant wild-type enzyme, pH 7.5, 37°C); Homo sapiens [Schmidt 2008]
- 0.357 mM for S-2366 (FXIa); Homo sapiens [Sinha 2005]
- 0.383 mM for L-pyroGlu-L-Pro-L-Arg-4-nitroanilide (mutant enzyme E98D, in 50 mM Tris-HCl, 150 mM NaCl, 5 mM CaCl2, 0.5% (w/v) bovine serum albumin, pH 7.3, at 37°C); Homo sapiens [Su 2011]
- 0.384 mM for S-2366 (mutant FXIa/G326C); Homo sapiens [Sinha 2005]
- 0.4 mM for L-pyroGlu-L-Pro-L-Arg-4-nitroanilide (mutant enzyme E98A, in 50 mM Tris-HCl, 150 mM NaCl, 5 mM CaCl2, 0.5% (w/v) bovine serum albumin, pH 7.3, at 37°C); Homo sapiens [Su 2011]
- 0.4 mM for L-pyroglutamyl-L-prolyl-L-arginyl-p-nitroanilide; Homo sapiens [Sinha 2004]
- 0.45 mM for L-pyroglutamyl-L-Pro-L-Arg-4-nitroanilide (FXIa/PKA4); Homo sapiens [Gailani 2001]
- 0.5 mM for L-pyroglutamyl-L-Pro-L-Arg-4-nitroanilide (factor FXIa); Homo sapiens [Gailani 2001]
- 0.525 mM for L-pyroGlu-L-Pro-L-Arg-4-nitroanilide (mutant enzyme E98V, in 50 mM Tris-HCl, 150 mM NaCl, 5 mM CaCl2, 0.5% (w/v) bovine serum albumin, pH 7.3, at 37°C); Homo sapiens [Su 2011]
- 0.538 mM for L-pyroGlu-L-Pro-L-Arg-4-nitroanilide (mutant enzyme Y143A, in 50 mM Tris-HCl, 150 mM NaCl, 5 mM CaCl2, 0.5% (w/v) bovine serum albumin, pH 7.3, at 37°C); Homo sapiens [Su 2011]
- 0.552 mM for L-pyroglutamyl-L-prolyl-L-argininyl-p-nitroanilide (fXIa-catalytic domain-K170A/R171A/R173A mutant); Homo sapiens [Yang 2009]
- 0.56 mM for pyroGlu-Pro-Arg-p-nitroanilide; Homo sapiens [Van der Graaf 1983]
- 0.59 mM for L-pyroglutamyl-L-Pro-L-Arg-4-nitroanilide (FXIa/PKA4-Gly326); Homo sapiens [Gailani 2001]
- 0.603 mM for L-pyroGlu-L-Pro-L-Arg-4-nitroanilide (mutant enzyme K192Q, in 50 mM Tris-HCl, 150 mM NaCl, 5 mM CaCl2, 0.5% (w/v) bovine serum albumin, pH 7.3, at 37°C); Homo sapiens [Su 2011]
- 0.655 mM for L-pyroglutamyl-L-prolyl-L-argininyl-p-nitroanilide (fXIa-catalytic domain-K170A mutant); Homo sapiens [Yang 2009]
- 0.757 mM for L-pyroglutamyl-L-prolyl-L-argininyl-p-nitroanilide (fXIa-catalytic domain-wild type); Homo sapiens [Yang 2009]
- 0.764 mM for L-pyroglutamyl-L-prolyl-L-argininyl-p-nitroanilide (fXIa-catalytic domain-K179A mutant); Homo sapiens [Yang 2009]
- 0.81 mM for L-pyroglutamyl-L-prolyl-L-argininyl-p-nitroanilide (fXIa-catalytic domain-R173A mutant); Homo sapiens [Yang 2009]
- 0.812 mM for L-pyroglutamyl-L-prolyl-L-argininyl-p-nitroanilide (fXIa-catalytic domain-R171A mutant); Homo sapiens [Yang 2009]
- 0.828 mM for L-pyroGlu-L-Pro-L-Arg-4-nitroanilide (mutant enzyme I151A, in 50 mM Tris-HCl, 150 mM NaCl, 5 mM CaCl2, 0.5% (w/v) bovine serum albumin, pH 7.3, at 37°C); Homo sapiens [Su 2011]
- 0.829 mM for L-pyroglutamyl-L-prolyl-L-argininyl-p-nitroanilide (fXIa-catalytic domain-K175A mutant); Homo sapiens [Yang 2009]
- 0.852 mM for L-pyroGlu-L-Pro-L-Arg-4-nitroanilide (mutant enzyme K192A, in 50 mM Tris-HCl, 150 mM NaCl, 5 mM CaCl2, 0.5% (w/v) bovine serum albumin, pH 7.3, at 37°C); Homo sapiens [Su 2011]
- 0.943 mM for L-pyroglutamyl-L-prolyl-L-argininyl-p-nitroanilide (fXIa-wild type); Homo sapiens [Yang 2009]
- 0.993 mM for L-pyroglutamyl-L-prolyl-L-argininyl-p-nitroanilide (fXIa-R37Q mutant); Homo sapiens [Yang 2009]
- 233 mM for L-pyroglutamyl-L-prolyl-L-arginyl-p-nitroanilide (FXIa); Homo sapiens [Ogawa 2005]
- 352 mM for L-pyroglutamyl-L-prolyl-L-arginyl-p-nitroanilide (fXIaCD); Homo sapiens [Ogawa 2005]

References:
[Van der Graaf 1983] Van der Graaf, F.; Greengard, J.S.; Bouma, B.N.; Kerbiriou, D.M.; Griffin, J.H. Isolation and functional characterization of the active light chain of activated human blood coagulation factor XI (1983), J. Biol. Chem., 258, 9669-9675.
[Kalwant 1991] Kalwant, S.; Porter, A.G. Purification and characterization of human brain prolyl endopeptidase (1991), Biochem. J., 276, 237-244.
[Gailani 2001] Gailani, D.; Ho, D.; Sun, M.F.; Cheng, Q.; Walsh, P.N. Model for a factor IX activation complex on blood platelets: dimeric conformation of factor XIa is essential (2001), Blood, 97, 3117-3122.
[Pedicord 2004] Pedicord, D.L.; Seiffert, D.; Blat, Y. Substrate-dependent modulation of the mechanism of factor XIa inhibition (2004), Biochemistry, 43, 11883-11888.
[Sinha 2004] Sinha, D.; Badellino, K.O.; Marcinkiewicz, M.; Walsh, P.N. Allosteric modification of factor XIa functional activity upon binding to polyanions (2004), Biochemistry, 43, 7593-7600.
[Sinha 2005] Sinha, D.; Marcinkiewicz, M.; Lear, J.D.; Walsh, P.N. Factor XIa dimer in the activation of factor IX (2005), Biochemistry, 44, 10416-10422.
[Ogawa 2005] Ogawa, T.; Verhamme, I.M.; Sun, M.F.; Bock, P.E.; Gailani, D. Exosite-mediated substrate recognition of factor IX by factor XIa. The factor XIa heavy chain is required for initial recognition of factor IX (2005), J. Biol. Chem., 280, 23523-23530.
[Schmidt 2008] Schmidt, A.E.; Sun, M.F.; Ogawa, T.; Bajaj, S.P.; Gailani, D. Functional role of residue 193 (chymotrypsin numbering) in serine proteases: influence of side chain length and beta-branching on the catalytic activity of blood coagulation factor XIa (2008), Biochemistry, 47, 1326-1335.
[Lazarova 2006] Lazarova, T.I.; Jin, L.; Rynkiewicz, M.; Gorga, J.C.; Bibbins, F.; Meyers, H.V.; Babine, R.; Strickler, J. Synthesis and in vitro biological evaluation of aryl boronic acids as potential inhibitors of factor XIa (2006), Bioorg. Med. Chem. Lett., 16, 5022-5027.
[Lin 2006] Lin, J.; Deng, H.; Jin, L.; Pandey, P.; Quinn, J.; Cantin, S.; Rynkiewicz, M.J.; Gorga, J.C.; Bibbins, F.; Celatka, C.A.; Nagafuji, P.; Bannister, T.D.; Meyers, H.V.; Babine, R.E.; Hayward, N.J.; Weaver, D.; Benjamin, H.; Stassen, F.; Abdel-Meguid, S.S.; Strickler, J.E. Design, synthesis, and biological evaluation of peptidomimetic inhibitors of factor XIa as novel anticoagulants (2006), J. Med. Chem., 49, 7781-7791.
[Yang 2009] Yang, L.; Sun, M.F.; Gailani, D.; Rezaie, A.R. Characterization of a heparin-binding site on the catalytic domain of factor XIa: mechanism of heparin acceleration of factor XIa inhibition by the serpins antithrombin and C1-inhibitor (2009), Biochemistry, 48, 1517-1524.
[Buchanan 2008] Buchanan, M.S.; Carroll, A.R.; Wessling, D.; Jobling, M.; Avery, V.M.; Davis, R.A.; Feng, Y.; Xue, Y.; Oster, L.; Fex, T.; Deinum, J.; Hooper, J.N.; Quinn, R.J. Clavatadine A, a natural product with selective recognition and irreversible inhibition of factor XIa (2008), J. Med. Chem., 51, 3583-3587.
[Hanessian 2010] Hanessian, S.; Larsson, A.; Fex, T.; Knecht, W.; Blomberg, N. Design and synthesis of macrocyclic indoles targeting blood coagulation cascade Factor XIa (2010), Bioorg. Med. Chem. Lett., 20, 6925-6928.
[Navaneetham 2010] Navaneetham, D.; Sinha, D.; Walsh, P.N. Mechanisms and specificity of factor XIa and trypsin inhibition by protease nexin 2 and basic pancreatic trypsin inhibitor (2010), J. Biochem., 148, 467-479.
[Su 2011] Su, Y.C.; Miller, T.N.; Navaneetham, D.; Schoonmaker, R.T.; Sinha, D.; Walsh, P.N. The role of factor XIa (FXIa) catalytic domain exosite residues in substrate catalysis and inhibition by the Kunitz protease inhibitor domain of protease nexin 2 (2011), J. Biol. Chem., 286, 31904-31914.
[Pinto 2015] Pinto, D.J.; Smallheer, J.M.; Corte, J.R.; Austin, E.J.; Wang, C.; Fang, T.; Smith, L.M.; Rossi, K.A.; Rendina, A.R.; Bozarth, J.M.; Zhang, G.; Wei, A.; Ramamurthy, V.; Sheriff, S.; Myers, J.E.; Morin, P.E.; Luettgen, J.M.; Seiffert, D.A.; Quan, M.L.; Wexler, R.R. Structure-based design of inhibitors of coagulation factor XIa with novel P1 moieties (2015), Bioorg. Med. Chem. Lett., 25, 1635-1642.
[Corte 2015] Corte, J.; Fang, T.; Hangeland, J.; Friends, T.; Rendina, A.; Luettgen, J.; Bozarth, J.; Barbera, F.; Rossi, K.; Wei, A.; Ramamurthy, V.; Morin, P.; Seiffert, D.; Wexler, R.; Quan, M. Pyridine and pyridinone-based factor XIa inhibitors (2015), Bioorg. Med. Chem. Lett., 25, 925-930.
[Hangeland 2014] Hangeland, J.J.; Friends, T.J.; Rossi, K.A.; Smallheer, J.M.; Wang, C.; Sun, Z.; Corte, J.R.; Fang, T.; Wong, P.C.; Rendina, A.R.; Barbera, F.A.; Bozarth, J.M.; Luettgen, J.M.; Watson, C.A.; Zhang, G.; Wei, A.; Ramamurthy, V.; Morin, P.E.; Bisacchi, G.S.; Subramaniam, S.; Arunachalam, P.; Mathur, A.; Seiffert, D. Phenylimidazoles as potent and selective inhibitors of coagulation factor XIa with in vivo antithrombotic activity (2014), J. Med. Chem., 57, 9915-9932.
[Lu 2015] Lu, Q.; Yang, L.; Manithody, C.; Wang, X.; Rezaie, A.R. Expression and characterization of Gly-317 variants of factor IX causing variable bleeding in hemophilia B patients (2015), Biochemistry, 54, 3814-3821 .
[Wang 2017] Wang, C.; Corte, J.R.; Rossi, K.A.; Bozarth, J.M.; Wu, Y.; Sheriff, S.; Myers, J.E.; Luettgen, J.M.; Seiffert, D.A.; Wexler, R.R.; Quan, M.L. Macrocyclic factor XIa inhibitors (2017), Bioorg. Med. Chem. Lett., 27, 4056-4060 .
[Ge 2018] Ge, X.; Yamaguchi, Y.; Zhao, L.; Bury, L.; Gresele, P.; Berube, C.; Leung, L.L.; Morser, J. Prochemerin cleavage by factor XIa links coagulation and inflammation (2018), Blood, 131, 353-364 .
[Al-Horani 2015] Al-Horani, R.A.; Gailani, D.; Desai, U.R. Allosteric inhibition of factor XIa. Sulfated non-saccharide glycosaminoglycan mimetics as promising anticoagulants (2015), Thromb. Res., 136, 379-387 .